3-Dimethylallyl-4-hydroxymandelic acid (cpd09208) in ModelSEED biochemistry

formula C13H15O4, charge -1, mass 235.0; SMILES CC(C)=CCc1cc(C(O)C(=O)[O-])ccc1O; InChIKey VBHJEUYYPUPECH-UHFFFAOYSA-M

Synonyms: 2-hydroxy-2-(4-hydroxy-3-prenylphenyl)acetate; 3-dimethylallyl-4-hydroxymandelate; 4-hydroxy-3-prenylmandelate; hydroxy[4-hydroxy-3-(3-methylbut-2-en-1-yl)phenyl]acetate

KEGG C12457; MetaCyc CPD-15502; ChEBI 136890

Formed in:
- O2 + 3-Dimethylallyl-4-hydroxyphenylpyruvate => CO2 + 3-Dimethylallyl-4-hydroxymandelic acid (rxn04579, EC 1.13.11.83)
Consumed in:
- O2 + 3-Dimethylallyl-4-hydroxymandelic acid => H2O + CO2 + 3-Dimethylallyl-4-hydroxybenzoate (rxn04580, EC 1.13.12.23)